Relations of Homo sapiens TTTY6B in Comparative Toxicogenomics Database, through Pathway Commons

TTTY6B is affected by aflatoxin B1 [PMID 27153756]; propanal [PMID 26079696].